Pathway: UMP biosynthesis via de novo pathway
Organism: Polaromonas naphthalenivorans (strain CJ2)

Class: Pyrimidine metabolism

Sub-pathway: (S)-dihydroorotate from bicarbonate
Step 2 of 3: Aspartate carbamoyltransferase catalytic subunit, gene pyrB (Pnap_3345), UniProt A1VSL4, EC 2.1.3.2
  carbamoyl phosphate + L-aspartate = N-carbamoyl-L-aspartate + phosphate + H(+) [RHEA:20013]
  Evidence for the pathway: by sequence model

Sub-pathway: orotate from (S)-dihydroorotate (quinone route)
Step 1 of 1: Dihydroorotate dehydrogenase (quinone), gene pyrD (Pnap_2617), UniProt A1VQJ1, EC 1.3.5.2
  (S)-dihydroorotate + a quinone = orotate + a quinol [RHEA:30187]
  Cofactors: FMN
  Location: Cell membrane; Peripheral membrane protein
  Evidence for the pathway: by sequence model

Sub-pathway: UMP from orotate
Step 1 of 2: Orotate phosphoribosyltransferase, gene pyrE (Pnap_0168), UniProt A1VIL5, EC 2.4.2.10
  orotidine 5'-phosphate + diphosphate = orotate + 5-phospho-alpha-D-ribose 1-diphosphate [RHEA:10380]
  Cofactors: Mg(2+)
  Evidence for the pathway: by sequence model
Step 2 of 2: Orotidine 5'-phosphate decarboxylase, gene pyrF (Pnap_3843), UniProt A1VU11, EC 4.1.1.23
  orotidine 5'-phosphate + H(+) = UMP + CO2 [RHEA:11596]
  Evidence for the pathway: by sequence model
